Pathway: protein lipoylation via endogenous pathway
Organism: Magnetococcus marinus (strain ATCC BAA-1437 / JCM 17883 / MC-1)

Class: Protein modification

Sub-pathway: protein N(6)-(lipoyl)lysine from octanoyl-[acyl-carrier-protein]
Step 1 of 2: Octanoyltransferase, gene lipB (Mmc1_0528), UniProt A0L510, EC 2.3.1.181
  octanoyl-[ACP] + L-lysyl-[protein] = N(6)-octanoyl-L-lysyl-[protein] + holo-[ACP] + H(+) [RHEA:17665]
  Location: Cytoplasm
  Function: Catalyzes the transfer of endogenously produced octanoic acid from octanoyl-acyl-carrier-protein onto the lipoyl domains of lipoate-dependent enzymes. Lipoyl-ACP can also act as a substrate although octanoyl-ACP is likely to be the physiological substrate.
  Evidence for the pathway: by sequence model
Step 2 of 2: Lipoyl synthase, gene lipA (Mmc1_0527), UniProt A0L509, EC 2.8.1.8
  [[Fe-S] cluster scaffold protein carrying a second [4Fe-4S](2+) cluster] + N(6)-octanoyl-L-lysyl-[protein] + 2 oxidized [2Fe-2S]-[ferredoxin] + 2 S-adenosyl-L-methionine + 4 H(+) = [[Fe-S] cluster scaffold protein] + N(6)-[(R)-dihydrolipoyl]-L-lysyl-[protein] + 4 Fe(3+) + 2 hydrogen sulfide + 2 5'-deoxyadenosine + 2 L-methionine + 2 reduced [2Fe-2S]-[ferredoxin] [RHEA:16585]
  Cofactors: [4Fe-4S] cluster
  Location: Cytoplasm
  Function: Catalyzes the radical-mediated insertion of two sulfur atoms into the C-6 and C-8 positions of the octanoyl moiety bound to the lipoyl domains of lipoate-dependent enzymes, thereby converting the octanoylated domains into lipoylated derivatives.
  Evidence for the pathway: by sequence model
